SLC9A5
Organism: Homo sapiens
Identifier: Q14940
Protein name: Sodium/hydrogen exchanger 5

Regulation collected from pathway and interaction resources:
1. ARRB1 (Beta-arrestin-1) inhibits SLC9A5 [HPRD, SIGNOR; PMID 15699339, 21296876]
2. ARRB2 (Beta-arrestin-2) inhibits SLC9A5 [HPRD, Lit-BM-17, SIGNOR; PMID 15699339, 21296876]
3. CSNK2A1 (Casein kinase II subunit alpha) inhibits SLC9A5 [PhosphoSite, SIGNOR, iPTMnet; PMID 21296876]
4. GRK2 (G protein-coupled receptor kinase 2) inhibits SLC9A5 [PhosphoSite, SIGNOR, iPTMnet; PMID 21296876]
5. Signalling regulators without a cited paper, each activates SLC9A5: RACK1 [Wang]
6. AR (Androgen receptor) regulates transcription of SLC9A5 [HTRIdb; PMID 20610535]
7. Phosphorylation at Ser575 by PRKAA2 [PhosphoSite]
8. Phosphorylation at Ser577 by PRKAA2 [PhosphoSite]
9. Phosphorylation at Ser618 by PRKAA2 [PhosphoSite]
10. Phosphorylation at Ser620 by PRKAA2 [PhosphoSite]
11. Phosphorylation at Ser702 by GRK2 [PhosphoSite, SIGNOR; PMID 21296876]; CSNK2A1 [PhosphoSite, SIGNOR; PMID 21296876]
12. Phosphorylation at Ser709 by GRK2 [PhosphoSite, SIGNOR; PMID 21296876]; CSNK2A1 [PhosphoSite, SIGNOR; PMID 21296876]
13. Phosphorylation at Ser711 by GRK2 [PhosphoSite, SIGNOR; PMID 21296876]; CSNK2A1 [PhosphoSite, SIGNOR; PMID 21296876]
14. Phosphorylation at Ser712 by GRK2 [PhosphoSite, SIGNOR; PMID 21296876]; CSNK2A1 [PhosphoSite, SIGNOR; PMID 21296876]
15. Phosphorylation at Thr714 by GRK2 [PhosphoSite, SIGNOR; PMID 21296876]; CSNK2A1 [PhosphoSite, SIGNOR; PMID 21296876]
16. Phosphorylation at Ser851 by PRKAA2 [PhosphoSite]
17. Phosphorylation at Ser853 by PRKAA2 [PhosphoSite]
18. Phosphorylation at Ser855 by PRKAA2 [PhosphoSite]
19. Phosphorylation at Ser856 by PRKAA2 [PhosphoSite]

Intercellular roles and location: intracellular, plasma membrane, receptor, transmembrane, transporter